Organism: Oryza sativa subsp. japonica (Rice)

Sub-pathway: ethylene from S-adenosyl-L-methionine
Step 1 of 2: 1-aminocyclopropane-1-carboxylate synthase 1, gene ACS1 (Os03g0727600), UniProt Q10DK7, EC 4.4.1.14
  S-adenosyl-L-methionine = 1-aminocyclopropane-1-carboxylate + S-methyl-5'-thioadenosine + H(+) [RHEA:21744]
  Cofactors: pyridoxal 5'-phosphate
  Function: Catalyzes the formation of 1-aminocyclopropane-1-carboxylate, a direct precursor of ethylene in higher plants (PubMed:17012402). Involved in defense response by producing ethylene at early stage after fungal pathogen infection (PubMed:17012402). Involved in several phosphate deficiency-induced adaptive responses, such as lateral root elongation (PubMed:30810167).
  Evidence for the pathway: curator inference
Step 1 of 2: 1-aminocyclopropane-1-carboxylate synthase 2, gene ACS2 (Os04g0578000), UniProt Q7XQ85, EC 4.4.1.14
  S-adenosyl-L-methionine = 1-aminocyclopropane-1-carboxylate + S-methyl-5'-thioadenosine + H(+) [RHEA:21744]
  Cofactors: pyridoxal 5'-phosphate
  Evidence for the pathway: curator inference
Step 1 of 2: 1-aminocyclopropane-1-carboxylate synthase 3, gene ACS3 (Os05g0196600), UniProt A0A0P0WIY3, EC 4.4.1.14
  S-adenosyl-L-methionine = 1-aminocyclopropane-1-carboxylate + S-methyl-5'-thioadenosine + H(+) [RHEA:21744]
  Cofactors: pyridoxal 5'-phosphate
  Function: Catalyzes the formation of 1-aminocyclopropane-1-carboxylate, a direct precursor of ethylene in higher plants.
  Evidence for the pathway: curator inference
Step 1 of 2: 1-aminocyclopropane-1-carboxylate synthase 4, gene ACS4 (Os05g0319200), UniProt Q5W6F9, EC 4.4.1.14
  S-adenosyl-L-methionine = 1-aminocyclopropane-1-carboxylate + S-methyl-5'-thioadenosine + H(+) [RHEA:21744]
  Cofactors: pyridoxal 5'-phosphate
  Function: Catalyzes the formation of 1-aminocyclopropane-1-carboxylate, a direct precursor of ethylene in higher plants.
  Evidence for the pathway: curator inference
Step 1 of 2: 1-aminocyclopropane-1-carboxylate synthase 5, gene ACS5 (Os01g0192900), UniProt A0A0P0UZP7, EC 4.4.1.14
  S-adenosyl-L-methionine = 1-aminocyclopropane-1-carboxylate + S-methyl-5'-thioadenosine + H(+) [RHEA:21744]
  Cofactors: pyridoxal 5'-phosphate
  Evidence for the pathway: curator inference
Step 1 of 2: 1-aminocyclopropane-1-carboxylate synthase 6, gene ACS6 (Os06g0130400), UniProt Q9SNN8, EC 4.4.1.14
  S-adenosyl-L-methionine = 1-aminocyclopropane-1-carboxylate + S-methyl-5'-thioadenosine + H(+) [RHEA:21744]
  Cofactors: pyridoxal 5'-phosphate
  Location: Plastid, amyloplast membrane
  Function: Catalyzes the formation of 1-aminocyclopropane-1-carboxylate, a direct precursor of ethylene in higher plants (By similarity). Required for the regulation of starch grain size in endosperm (PubMed:26792122).
  Evidence for the pathway: curator inference
Step 2 of 2: 1-aminocyclopropane-1-carboxylate oxidase 1, gene ACO1 (Os09g0451400), UniProt Q0J1C1, EC 1.14.17.4
  1-aminocyclopropane-1-carboxylate + L-ascorbate + O2 = ethene + L-dehydroascorbate + hydrogen cyanide + CO2 + 2 H2O [RHEA:23640]
  Cofactors: Fe cation

Pathway: ethylene biosynthesis via S-adenosyl-L-methionine (alkene biosynthesis) in Oryza sativa subsp. japonica (Rice).
